Organism: Arabidopsis thaliana
Source: PlantGSEA

Genes (12):
FUT5, FUT12, FT1, FUT11, FUT10, FUT9, FUT2, FUT13, FUT6, FUT4, FUT3, FUT8

Gene set: FAMILY_OF_ARABIDOPSIS_GENES_RELATED_TO_XYLOGLUCAN_FUCOSYLTRANSFERASE1
Family of Arabidopsis genes related to Xyloglucan Fucosyltransferase1
Collection: other
